Curated chemical-gene interactions, Comparative Toxicogenomics Database
Organism: Homo sapiens

The compound results in decreased expression of mRNA:
- ABCC6, ACSL1, ACSM3, ADH1A, AFF3, AGXT, ALDH5A1, ALDH7A1, ALDH8A1, AS3MT, BAAT, CYP27A1, CYP4A11, CYP4A22, CYP7A1, CYP8B1, DPYD, EPHX2, FMO3, FMO4, FMO5, GLYAT, GPHN, GSTA4, HNMT, MAOA, MAOB, MGST1, MGST2, NAT1, NEB, NNMT, PTPRD, RAPGEF4, SLC10A1, SLC22A7, SLC22A9, SLCO1B1, SLCO1B3, SLCO2B1, SULT1E1, SULT2A1, TENM1, TENM2, UGT2A3, UGT2B17, UGT3A1, VPS13B, XDH (PMID 26100227)

The compound results in increased expression of mRNA:
- AREG, CYP1A1, CYP1A2, CYP1B1, CYP27B1, CYP3A4, DHRS9, GEM, GLS, GPRC5A, ISG20, MAFF, MMP1, RRAD (PMID 26100227)

Interactions in context:
- senecionine promotes the reaction [the compound binds to THBS1 protein] (PMID 35357534)

Effects on cell and tissue processes:
- [the compound affects mitotic cell cycle process] which results in decreased metaphase plate congression, in Hep G2 Cells (PMID 36273350)
- the compound results in increased micronucleus organization, in Hep G2 Cells (PMID 36273350)
- the compound affects mitotic cell cycle process, in Hep G2 Cells (PMID 36273350)
- [senecionine results in increased post-translational protein modification] which results in increased abundance of the compound, in Liver, Capillaries, Endothelial Cells (PMID 35357534)

Compound: Pyrrolizidine Alkaloids (MeSH D011763)
